Automatic matches of the figure's words to Homo sapiens gene names (unchecked): C3, CS, C2

Caption: (A) The complement response as a driver of clinical conditions. On a diseased cell surface, damage-associated molecular patterns (DAMPs) and/or (auto)antibodies may trigger complement activation via binding of pattern recognition receptors of the classical (CP) and lectin pathways (LP) or through probing via the tick-over mechanisms of the alternative pathway (AP). The formation of convertases leads to the cleavage of C3 and deposition of C3b, which forms additional convertases and amplifies the response via the AP. C3b deposition also enables the formation of C5 convertases, thereby leading to the generation of membrane attack complexes (MAC) and the inflammatory effector C5a, which can exacerbate tissue damage and fuel an additional complement response. This process is counteracted by regulators of complement activation (RCA) that act on the C3 convertase and mediate the degradation of C3b by factor I (FI), generating opsonin fragments with distinct biological activities. (B) A molecular view of C3 activation and its regulation. Initial deposition of C3b by any route allows the binding of factor B (FB) and formation of the AP C3 convertase after cleavage by factor D (FD). C3 likely binds to the assembled convertase through a dimerization site, thereby enabling the removal of C3a and the generation of additional C3b that can participate in convertase formation. Binding of RCAs to C3bBb leads to accelerated decay of the convertase by competitive removal of Bb and provides a platform for the binding of FI to mediate the cleavage of C3b to iC3b and C3dg. (C) The various concepts to therapeutically control activation of C3. Whereas antibodies against C3b or FB prevent the formation of the pro-convertase (1, 2), mAb- or small molecule-based inhibitors of FD block the conversion to the active convertase (3, 4). C3 inhibitors of the compstatin family protect native C3 by preventing its binding to and cleavage by C3 convertases (5). C3 may also be depleted via cleavage by cobra venom factor or anti-C3 proteases (6, 7). The breakdown of the convertase and C3b can be therapeutically enhanced by adding recombinant FI (8) or by providing purified, recombinant and/or engineered RCA (9). Surfaces may also be coated by entities that recruit factor H (FH) from the circulation (10) or by tethered RCA constructs (11). In panels B and C, the structural figures have been prepared using the crystal structures of C3 (PDB 2A73) (), C3a (PDB 4HW5) (), C3b (PDB 2I07) (), C3d (PDB 1C3D) (), FB (PDB 2OK5) (), FI (PDB 2XRC) (), C3bBD (PDB 2XWB) (), C3b2Bb2SCIN2 (PDB 2WIN) (), and C3b/FH1-4 (PDB 2WII) (). The complex between C3b, FH1-4, and FI was prepared according to published instructions (). The hypothetical structure of full-length FH in panel C was composed from multiple copies of FH1-4 derived from the C3b/FH1-4 complex.
Paper: Therapeutic control of complement activation at the level of the central component C3. Daniel Ricklin, et al. Immunobiology. ;221(6):740-746. PMC4675703, F1
Pathway figure: Therapeutic control of complement activation at the level of the central component C3
